Reaction: H+ + alpha-NADPH + Desmyoinositol mycothione <-> alpha-NADP+ + 2 Desmyoinositol mycothiol (SABIO-RK)

Mycobacterium tuberculosis: mycothione reductase (EC 1.8.1.15), mtr (P9WHH3). Source: Expression, purification, and characterization of Mycobacterium tuberculosis mycothione reductase (PMID 10512639).
  alpha-NADPH + Desmyoinositol mycothione + H+ => alpha-NADP+ + Desmyoinositol mycothiol; cofactor FAD; rate law Michaelis-Menten; recombinant; pH 7.6; concentration(Desmyoinositol mycothione) 0.0008 M, Km(alpha-NADPH) 5.5e-05 ± 1e-05 M